The modulation of cellular signaling pathways by NS5A
Subversion of Cell Signaling Pathways by Hepatitis C Virus Nonstructural 5A Protein via Interaction with Grb2 and P85 Phosphatidylinositol 3-Kinase. Yupeng He, et al. J Virol. 2002 Sep;76(18):9207-9217. PMC136456, F7

Model of the modulation of cellular signaling pathways by NS5A. NS5A, through its C-terminal proline-rich SH3-binding motif, directly interacts with Grb2 to perturb the downstream MAPK pathway, which may contribute to regulation of translation () and perturbation of IFN signaling (). On the other hand, the N-terminal region of NS5A directly interacts with the p85 subunit of PI3K, which enhances the PI3K-AKT pathway and regulates the downstream apoptosis machinery. The modulation of the PI3K-AKT pathway by NS5A may contribute to cell survival and inhibition of apoptosis in virus-infected cells, resulting in viral persistence and contributing to pathogenesis.

Text mining of the figure suggests these Homo sapiens genes: GAB1, GRB2, BAD
